# Neuroglobin (gene NGB, UniProt Q6WZ19, BMDBP01447)

Organism: Bos taurus
Type: enzyme
EC: 1.7.-.-
General function: Energy production and conversion
Specific function: Involved in oxygen transport in the brain. Hexacoordinate globin, displaying competitive binding of oxygen or the distal His residue to the iron atom. Not capable of penetrating cell membranes (By similarity).

## Associated metabolites
Iron; Oxygen; Heme